MNXR135211: omega-3 fatty acid desaturase, chloroplast (FAD7) (FADD)

Reaction: 19-oxotestosterone = formate + 17beta-estradiol
Not balanced or not checked.
EC numbers: 1.14.14.1 (unspecific monooxygenase)

The same reaction in each source database:
- ModelSEED rxn06311 (omega-3 fatty acid desaturase, chloroplast (FAD7) (FADD); R_R03087_c; omega-3 fatty acid desaturase(FAD7) (FADD)): Formate + Estradiol = 19-Oxotestosterone
